 (BioModels MODEL2408040001): Actinorhodin Biosynthesis
Organism: an unnamed organism
19 reactions and 14 genes.

1. Malonyl-CoA-ACP transacylase (actinorhodin ACP), EC 2.3.1.39
   acyl carrier protein (specific to actinorhodin PKS) + Malonyl-CoA ⇌ CoA + Malonyl-[acyl-carrier protein] (specific to actinorhodin PKS)  (cytoplasm)
   Genes: SCO5089

2. polyketide chain elongation 1
   Malonyl-[acyl-carrier protein] (specific to actinorhodin PKS) + H+ + Acetyl-CoA → CoA + Acetoacetyl-ACP (specific to actinorhodin PKS) + CO2  (cytoplasm)
   Genes: SCO5087 and SCO5088

3. polyketide chain elongation 2
   Malonyl-CoA + H+ + Acetoacetyl-ACP (specific to actinorhodin PKS) → CoA + CO2 + 3,5-Dioxo-hexanoyl-[acp]  (cytoplasm)
   Genes: SCO5087 and SCO5088

4. polyketide chain elongation 3
   Malonyl-CoA + H+ + 3,5-Dioxo-hexanoyl-[acp] → CoA + CO2 + 3,5,7-Trioxo-octanoyl-[acp]  (cytoplasm)
   Genes: SCO5087 and SCO5088

5. polyketide chain elongation 4
   Malonyl-CoA + H+ + 3,5,7-Trioxo-octanoyl-[acp] → CoA + CO2 + 3,5,7,9-Tetraoxo-decanoyl-[acp]  (cytoplasm)
   Genes: SCO5087 and SCO5088

6. polyketide chain elongation 5
   Malonyl-CoA + H+ + 3,5,7,9-Tetraoxo-decanoyl-[acp] → CoA + CO2 + 3,5,7,9,11-Pentaoxo-dodecanoyl-[acp]  (cytoplasm)
   Genes: SCO5087 and SCO5088

7. polyketide chain elongation 6
   Malonyl-CoA + H+ + 3,5,7,9,11-Pentaoxo-dodecanoyl-[acp] → CoA + CO2 + 3,5,7,9,11,13-Hexaoxo-tetradecanoyl-[acp]  (cytoplasm)
   Genes: SCO5087 and SCO5088

8. polyketide chain elongation 7
   Malonyl-CoA + H+ + 3,5,7,9,11,13-Hexaoxo-tetradecanoyl-[acp] → CoA + CO2 + 3,5,7,9,11,13,15-Heptaoxo-hexadecanoyl-[acp]  (cytoplasm)
   Genes: SCO5087 and SCO5088

9. actI cyclase
   3,5,7,9,11,13,15-Heptaoxo-hexadecanoyl-[acp] → 7,9,12-Octaketide intermediate 1-[acp]  (cytoplasm)
   Genes: SCO5087 and SCO5088

10. actIII ketoacyl reductase
   7,9,12-Octaketide intermediate 1-[acp] + NADPH + H+ → 7,9,12-Octaketide intermediate 2-[acp] + NADP+  (cytoplasm)
   Genes: SCO5086

11. actVII aromatase
   7,9,12-Octaketide intermediate 2-[acp] → 7,9,12-Octaketide intermediate 3-[acp] + 2 H2O  (cytoplasm)
   Genes: SCO5090

12. actIV cyclase
   7,9,12-Octaketide intermediate 3-[acp] → H2O + Octaketide bicyclic intermediate-[acp]  (cytoplasm)
   Genes: SCO5091

13. hydroxylacyl-CoA dehydrogenase
   NADPH + H+ + Octaketide bicyclic intermediate-[acp] → NADP+ + Octaketide tricyclic intermediate-[acp] ((S)-Hemiketal)  (cytoplasm)
   Genes: SCO5072

14. actVI dehydratase
   Octaketide tricyclic intermediate-[acp] ((S)-Hemiketal) → H2O + 4-Dihydro-9-hydroxy-1-methyl-10-oxo-3-H-naphtho[2,3-c]pyran-3-acetic acid-[acp]  (cytoplasm)
   Genes: SCO5071 or SCO5072 or SCO5074

15. actVI oxidoreductase
   NADPH + H+ + 4-Dihydro-9-hydroxy-1-methyl-10-oxo-3-H-naphtho[2,3-c]pyran-3-acetic acid-[acp] → NADP+ + 6-Deoxydihydrokalafungin-[acp]  (cytoplasm)
   Genes: SCO5023 or SCO5075

16. actVA-5/actVB monooxygenase
   6-Deoxydihydrokalafungin-[acp] + O2 → H2O + Dihydrokalafungin-[acp]  (cytoplasm)
   Genes: (SCO5080 and SCO5092) or SCO5081

17. actVA-5/actVB monooxygenase 2
   H+ + O2 + Dihydrokalafungin-[acp] + NADH → H2O + Hydroxylated dihydrokalafungin-[acp] + NAD+  (cytoplasm)
   Genes: SCO5080 and SCO5092

18. hydroxylated dihydrokalafungin thioesterase
   H2O + Hydroxylated dihydrokalafungin-[acp] → acyl carrier protein (specific to actinorhodin PKS) + H+ + Hydroxylated dihydrokalafungin  (cytoplasm)

19. hydroxylated dihydrokalafungin dimerization
   NAD+ + 2 Hydroxylated dihydrokalafungin → H+ + NADH + Actinorhodin  (cytoplasm)